Text mining of the figure suggests these Homo sapiens genes: IRS1, PTEN, PDK1, TTI1, DEPTOR, TSC1, TSC2, RHEB, SGK1

Caption: A schematic representation of the mTOR signaling pathway and the cellular functions driven by the formation of its two main complexes, mTORC1 and mTORC2. mTORC1 is primarily activated by growth factors and nutrients, which in turn triggers the activation of the PI3K/PDK1/Akt cascade. Akt promotes mTORC1 activation by inhibiting the TSC1/2 dimer, allowing Rheb-mediated activation of mTORC1. Both S6K1/2 and 4E-BP1/2 are the main downstream targets of mTORC1 signaling which play crucial roles in protein synthesis and consequently, promote cell proliferation and growth. S6K1 prevents continuous activation of mTORC1 signaling by phosphorylating IRS-1 via its negative feedback loop. Rag GTPases also promote mTORC1 activity in the presence of mitogens such as amino acids. Conversely, under stress conditions or when AMP levels increase, AMPK negatively affects mTORC1 activity by promoting the inhibitory effects of TSC1/2 on mTORC1. Additionally, rapamycin also acts as a negative regulator of mTORC1 by directly inhibiting the mTOR protein itself. Upon mTORC2 activation, it phosphorylates its downstream targets Akt and SGK1, promoting cell survival and cytoskeleton organization. PTEN negatively regulates mTORC2 activity by targeting one of its main components, Rictor, leading to the dissociation of the complex. mTOR, mammalian target of rapamycin; mTORC1 and 2, mTOR complex 1 and 2; PI3K, phosphatidylinositol 3 kinase; PIP2, phosphatidylinositol 4,5-bisphosphate; PIP3, phosphatidylinositol 3,4,5-trisphosphate; PDK1, phosphoinositide-dependent kinase 1; Akt, protein kinase B; TSC1/2, tuberous sclerosis proteins 1 and 2; Rheb, Ras homolog enriched in brain; AMPK, AMP-activated protein kinase; S6K1/2, P70-S6K1 and 2; 4E-BP1/2, 4E binding proteins 1 and 2; IRS-1, insulin receptor substrate 1; PTEN, phosphatase and tensin homolog; SGK1, serum/glucocorticoid-regulated kinase 1; Tel2, telomere maintenance 2; Tti1, Tel2-interacting protein 1 (Tti1), mLST8, mammalian lethal with SEC13 protein 8; PRAS40, proline-rich Akt substrate 40 kDa; DEPTOR, DEP domain-containing mTOR-interaction protein; mSin1, mammalian stress-activated protein kinase-interacting protein 1 (Created with BioRender.com accessed on 25 May 2024)
Paper: mTOR: Its Critical Role in Metabolic Diseases, Cancer, and the Aging Process. Sulaiman K. Marafie, et al. Int J Mol Sci. 2024 Jun;25(11). PMC11173325, F1
Pathway figure: The mTOR signaling pathway and the cellular functions driven by the formation of its two main complexes, mTORC1 and mTORC2
